Pathway figure: Long Non-Coding RNAs in Epithelial-Mesenchymal Transition-Related Signaling Pathways in Prostate Cancer
Paper: The Role of Long Non-Coding RNAs in Epithelial-Mesenchymal Transition-Related Signaling Pathways in Prostate Cancer. Dexin Shen, et al. Front Mol Biosci. 2022;9:939070. PMC9339612, F2
Candidate Homo sapiens genes, from OCR of the figure and alias matching: TGFBR1, PCAT7, SP1, AR, ARLNC1

Caption: The positive feedback loop between lncRNAs and key signaling effectors. (1) AR induced the expression of lncRNA ARLNC1 and ARLNC1 increased the stability of AR mRNA to promote AR signaling pathway; (2) LncRNA PCAT7 increased the level of TGFBR1 and activated TGF-β/Smad signaling pathway promoted the expression of PCAT7 via the formation of Smad3/Smad4/SP1 complex.
